Organism: Homo sapiens
EC: 3.1.3.5, 3.1.3.99, 2.7.1.77
Location: Cytoplasm
General function: Involved in 5'-nucleotidase activity
Specific function: May have a critical role in the maintenance of a constant composition of intracellular purine/pyrimidine nucleotides in cooperation with other nucleotidases. Preferentially hydrolyzes inosine 5'-monophosphate (IMP) and other purine nucleotides.
Domains: 5_nucleotid (PF05761)

Reactions:
A 5'-ribonucleotide + Water = a ribonucleoside + Phosphate (experimental data)
reaction R00183 (experimental data)
reaction R00511 (experimental data)
reaction R00963 (experimental data)
reaction R01126 (experimental data)
reaction R01227 (experimental data)
reaction R01569 (experimental data)
reaction R01664 (experimental data)
reaction R01968 (experimental data)
reaction R02088 (experimental data)
reaction R02323 (experimental data)
reaction R02719 (experimental data)
reaction R03346 (experimental data)

Associated metabolites:
Ribavirin (PMID 17139284, 17016423); Water; Phosphate; Adenosine monophosphate; Adenosine; Cytidine monophosphate; Cytidine; Uridine 5'-monophosphate; Uridine; Inosinic acid; Inosine; Guanosine monophosphate; Guanosine; 5-Thymidylic acid; Thymidine; dCMP; Deoxycytidine; 2'-Deoxyguanosine 5'-monophosphate; Deoxyguanosine; Deoxyadenosine monophosphate; Deoxyadenosine; Nicotinamide ribotide; Nicotinamide riboside; Xanthylic acid; Xanthosine; Nicotinic acid mononucleotide; Nicotinic acid ribonucleoside

Pathways:
Adenine phosphoribosyltransferase deficiency (APRT) (SMP00535); Adenosine Deaminase Deficiency (SMP00144); Adenylosuccinate Lyase Deficiency (SMP00167); AICA-Ribosiduria (SMP00168); Azathioprine Action Pathway (SMP00427); Beta Ureidopropionase Deficiency (SMP00172); Dihydropyrimidinase Deficiency (SMP00178); Gout or Kelley-Seegmiller Syndrome (SMP00365); Lesch-Nyhan Syndrome (LNS) (SMP00364); Mercaptopurine Action Pathway (SMP00428); Mitochondrial DNA depletion syndrome (SMP00536); MNGIE (Mitochondrial Neurogastrointestinal Encephalopathy) (SMP00202); Molybdenum Cofactor Deficiency (SMP00203); Myoadenylate deaminase deficiency (SMP00537); Nicotinate and nicotinamide metabolism (map00760); Nicotinate and nicotinamide metabolism (map00760); Purine metabolism (map00230); Purine metabolism (map00230); Purine Nucleoside Phosphorylase Deficiency (SMP00210); Pyrimidine metabolism (map00240); Pyrimidine metabolism (map00240); Thioguanine Action Pathway (SMP00430); UMP Synthase Deficiency (Orotic Aciduria) (SMP00219); Xanthine Dehydrogenase Deficiency (Xanthinuria) (SMP00220); Xanthinuria type I (SMP00512); Xanthinuria type II (SMP00513)

Gene Ontology:
Biological process: purine nucleobase metabolic process; purine nucleotide catabolic process; drug metabolic process
Cellular component: cytosol
Molecular function: nucleoside phosphotransferase activity; metal ion binding; 5'-nucleotidase activity; nucleotide binding

References:
PMID 15489334, PMID 18669648, PMID 15164054, PMID 17405878, PMID 7999131

Protein: Cytosolic purine 5'-nucleotidase (gene NT5C2, UniProt P49902, HMDBP03750, locus 10q24.32); also called Cytosolic 5'-nucleotidase II